Spirilloxanthin biosynthesis, bacteria, lycopene => spirilloxanthin
KEGG module M01039
Class: Pathway modules > Biosynthesis of terpenoids and polyketides > Terpenoid biosynthesis

[Reaction steps]
(1) Lycopene => 1-Hydroxy-1,2-dihydrolycopene. Lycopene + H2O <=> 1-Hydroxy-1,2-dihydrolycopene (R07519, EC 4.2.1.131); catalysed by carotenoid 1,2-hydratase (crtC, K09844).
(2) 1-Hydroxy-1,2-dihydrolycopene => 3,4-Dehydrorhodopin. 1-Hydroxy-1,2-dihydrolycopene + Acceptor <=> 3,4-Dehydrorhodopin + Reduced acceptor (R07520, EC 1.3.99.27); catalysed by 1-hydroxycarotenoid 3,4-desaturase (crtD, K09845).
(3) 3,4-Dehydrorhodopin => Anhydrorhodovibrin. 3,4-Dehydrorhodopin + S-Adenosyl-L-methionine <=> Anhydrorhodovibrin + S-Adenosyl-L-homocysteine (R07521, EC 2.1.1.210); catalysed by demethylspheroidene O-methyltransferase (crtF, K09846).
(4) Anhydrorhodovibrin => Rhodovibrin. Anhydrorhodovibrin + H2O <=> Rhodovibrin (R07522, EC 4.2.1.131); catalysed by carotenoid 1,2-hydratase (crtC, K09844).
(5) Rhodovibrin => Hydroxyspirilloxanthin. Rhodovibrin <=> Hydroxyspirilloxanthin (R07523, EC 1.3.99.27); catalysed by 1-hydroxycarotenoid 3,4-desaturase (crtD, K09845).
(6) Hydroxyspirilloxanthin => Spirilloxanthin. Hydroxyspirilloxanthin + S-Adenosyl-L-methionine <=> Spirilloxanthin + S-Adenosyl-L-homocysteine (R07524, EC 2.1.1.210); catalysed by demethylspheroidene O-methyltransferase (crtF, K09846).

[Required orthologs, block by block]
(1) carotenoid 1,2-hydratase (crtC, K09844)
(2) 1-hydroxycarotenoid 3,4-desaturase (crtD, K09845)
(3) demethylspheroidene O-methyltransferase (crtF, K09846)

[Logical definition]
K09844 K09845 K09846

[Organisms with the complete set]
- 206 genomes: Bacteria 206
- Including Candidatus Paraluminiphilus aquimaris, Congregibacter variabilis, Congregibacter brevis, Allochromatium vinosum, Allochromatium tepidum, Thiocystis violascens

[Pathways]
- Carotenoid biosynthesis (map00906)
- Metabolic pathways (map01100)
- Biosynthesis of secondary metabolites (map01110)

[References]
- Giraud E et al. Two distinct crt gene clusters for two different functional classes of carotenoid in Bradyrhizobium. J Biol Chem 279:15076-83 (2004) doi:10.1074/jbc.M312113200
